Mimosine
Homo sapiens, Comparative Toxicogenomics Database, MeSH D008898

Mimosine results in increased expression of mRNA:
- ECE1, EDN1, SLC2A1 (PMID 25469848)

Mimosine results in increased expression of protein:
- HIF1A, NMBR (PMID 24349381)
- EDN1 (PMID 25469848)

Mimosine results in increased expression of:
- CDKN1A, CDKN1B (PMID 10530763)

Mimosine affects the expression of protein:
- BCL2 (PMID 18058236)

Mimosine results in decreased expression of:
- CCND1 (PMID 10530763)

Mimosine results in decreased activity of protein:
- TNF (PMID 15550384)

Mimosine results in increased cleavage of protein:
- TNFRSF1A (PMID 15550384)

Interactions in context:
- Mimosine results in increased cleavage of and results in increased activity of CASP3 protein (PMID 18058236)
- Mimosine results in increased cleavage of and results in increased activity of CASP9 protein (PMID 18058236)
- Acetylcysteine inhibits the reaction [Mimosine results in decreased activity of TNF protein] (PMID 15550384)
- ferrous sulfate inhibits the reaction [Mimosine results in decreased activity of TNF protein] (PMID 15550384)
- Acetylcysteine inhibits the reaction [Mimosine results in increased cleavage of TNFRSF1A protein] (PMID 15550384)

Effects on cell and tissue processes:
- Acetylcysteine inhibits the reaction [Mimosine results in increased apoptotic process], in U937 Cells (PMID 18058236)
- Cyclosporine inhibits the reaction [Mimosine results in increased apoptotic process], in U937 Cells (PMID 18058236)
- Mimosine results in increased apoptotic process, in HL-60 Cells (PMID 14634332)
- Mimosine results in increased apoptotic process, in U937 Cells (PMID 18058236)
- Mimosine results in increased apoptotic process (PMID 10995875)
- Mimosine results in increased apoptotic process, in Lymphocytes (PMID 10844243)
- [Mimosine results in increased apoptotic process] which results in decreased abundance of Glutathione, in U937 Cells (PMID 18058236)
- ferrous sulfate inhibits the reaction [Mimosine results in decreased cell cycle], in Breast, Cell Line, Tumor (PMID 8806853)
- Mimosine results in decreased cell cycle, in HL-60 Cells (PMID 14634332)
- Mimosine results in decreased cell cycle, in Breast, Cell Line, Tumor (PMID 10530763, 8806853)
- Mimosine results in decreased cell cycle, in HeLa Cells (PMID 10047457, 15550384)
- Mimosine results in decreased cell cycle, in Lung, Cell Line, Tumor (PMID 10530763, 10995875)
- Mimosine results in decreased cell cycle, in Stomach, Cell Line, Tumor (PMID 9858922)
- [Mimosine results in decreased cell cycle] which results in increased abundance of Hydrogen Peroxide, in HL-60 Cells (PMID 15550384)
- [Mimosine results in decreased cell cycle] which results in increased abundance of Hydrogen Peroxide, in HeLa Cells (PMID 15550384)
- Mimosine results in decreased cell population proliferation, in Lung, Cell Line, Tumor (PMID 10530763)
- Mimosine results in decreased cell population proliferation, in Lymphocytes (PMID 10844243)
- Mimosine results in increased DNA catabolic process, in Lymphocytes (PMID 10844243)
- Mimosine promotes the reaction [Paclitaxel results in increased negative regulation of cellular metabolic process], in Mammary Glands, Human, Cell Line, Tumor (PMID 34000264)
- Mimosine results in increased negative regulation of cellular metabolic process, in Mammary Glands, Human, Cell Line, Tumor (PMID 34000264)
- Mimosine results in decreased regulation of mitochondrial membrane potential, in U937 Cells (PMID 18058236)
- Mimosine results in increased response to oxidative stress, in U937 Cells (PMID 18058236)
